# preQ1-II regulon

Organism: Lactococcus lactis subsp. cremoris SK11
Source: RegPrecise 3
Regulator type: RNA regulatory element
Size: 1 genes in 1 operons
Method: comparative genomics reconstruction; positions are relative to the first gene's start codon

Regulated operons:
- queT. Element: CTGTTAAAATAAAAA... at -103 (score 80.2). Genes: queT (LACR_0847): Substrate-specific component QueT (COG4708) of predicted queuosine-regulated ECF transporter.

Biological process: Queuosine biosynthesis
Effector: Pre-queuosine
Regulator family: RF01054
Regulog: preQ1-II - Streptococcaceae
